5-Hydroxyindoleacetaldehyde
KEGG compound C05634

[Properties]
- Formula: C10H9NO2
- Exact mass: 175.0633
- Mol weight: 175.18

[Reactions]
- Serotonin + H2O + Oxygen <=> 5-Hydroxyindoleacetaldehyde + Ammonia + Hydrogen peroxide (R02908, EC 1.4.3.4)
- 5-Hydroxyindoleacetaldehyde + NAD+ + H2O <=> 5-Hydroxyindoleacetate + H+ + NADH (R04903, EC 1.2.1.3)
- 5-Hydroxyindoleacetaldehyde + Oxygen + H2O <=> 5-Hydroxyindoleacetate + Hydrogen peroxide (R04904, EC 1.2.3.1)

[Pathways]
- Tryptophan metabolism (map00380)
- Metabolic pathways (map01100)

[Networks]
- Dopamine and serotonin metabolism (nt06028)
- Neuroactive ligand signaling (nt06544)

[Cross-references]
- PubChem: 7945
- NIKKAJI: J139.626I
